SARS-CoV-2 ORF8: One protein, seemingly one structure, and many functions
SARS-CoV-2 ORF8: One protein, seemingly one structure, and many functions. Smita Vinjamuri, et al. Front Immunol. 2022;13:1035559. PMC9637571, F2

Schematic diagram showing interferences of SARS-CoV-2 ORF8 with various host immune functions. The diagram illustrates the action of ORF8 on MHC class I antigen presentation, ER stress (PDI and ERp44), type I IFN signaling pathway, and IL-17 signaling pathway (IL17RA). See text for ORF8 soluble and membrane-bound status.
